Relations of Homo sapiens FURIN in Comparative Toxicogenomics Database, through Pathway Commons
This database curates links between chemicals and genes. Its gene-to-gene pairs are inferred by rule, often only because both genes are linked to the same chemical, so the cited papers may not show a direct effect.

FURIN has its expression controlled by TGFB1 [PMID 30165855].
FURIN is affected by 17beta-estradiol [PMID 30165855]; 2,3-dimethoxynaphthalene-1,4-dione [PMID 17547211]; Arsenic [PMID 25304211]; CGS 15943 [PMID 25633564]; Chitosamine [PMID 19909832]; FR900359 [PMID 37730182]; Glucosamine [PMID 19909832]; Lactic Acid [PMID 30851411]; Mercury [PMID 17547211]; N-methyl-4-phenylpyridinium [PMID 12710931]; N-nitrosodimethylamine [PMID 17547211]; Rutecarpine [PMID 25633564]; acetylsalicylic acid [PMID 15928584]; aflatoxin B1 [PMID 27153756]; apomorphine [PMID 25633564]; batimastat [PMID 15632106]; benzo[a]pyrene [PMID 22316170, 27901495]; bis(2-ethylhexyl) phthalate [PMID 31163220, 34718101]; butanal [PMID 26079696]; cannabidiol [PMID 31801206]; chromium atom [PMID 17547211]; cisplatin [PMID 27392435]; cobalt dichloride [PMID 19320972, 24386269]; cordycepin [PMID 34671211]; cyclosporin A [PMID 25562108, 27989131].
FURIN is affected by dicrotophos [PMID 28302478]; kenpaullone [PMID 25633564]; nickel dichloride [PMID 17547211]; paracetamol [PMID 22230336]; potassium dichromate [PMID 17547211]; silicon dioxide [PMID 25895662]; sodium arsenite [PMID 34032870]; valproic acid [PMID 29154799].